SF1: innate immunity interactions
Curated in InnateDB. Organism: Homo sapiens.

SUZ12 interacts with SF1 (physical association). anti bait coimmunoprecipitation, epithelial cell, prostate gland, PMID 24457600; affinity chromatography technology, PMID 24457600
ZFP41 interacts with SF1 (physical association). anti tag coimmunoprecipitation, epithelial cell, embryonic kidney cell line, PMID 26186194